Reaction: Cucurbitacin E = (S)-2,3-epoxysqualene
Not balanced or not checked.
Compounds:
- Cucurbitacin E (MNXM1370992; seedM:cpd05702), C32H44O8, charge 0, SMILES CC(=O)OC(C)(C)/C=C/C(=O)[C@](C)(O)C1[C@H](O)C[C@@]2(C)C3CC=C4C(CC(=O)C(=O)C4(C)C)[C@]3(C)C(=O)C[C@]12C
- (S)-2,3-epoxysqualene (MNXM727928; chebi:15441), C30H50O, charge 0, SMILES CC(C)=CCC/C(C)=C/CC/C(C)=C/CC/C=C(\C)CC/C=C(\C)CC[C@@H]1OC1(C)C

The same reaction in each source database:
- ModelSEED: Squalene 2,3-oxide = Cucurbitacin E

Names: R08378

Source identifiers: ModelSEED rxn11889
MetaNetX MNXR150227
